remdesivir
Chlorocebus aethiops, Comparative Toxicogenomics Database, MeSH C000606551

Effects on cell and tissue processes:
- [remdesivir results in decreased viral entry into host cell] which results in decreased viral life cycle, in Vero Cells (PMID 32878932)
- remdesivir results in decreased viral life cycle, in Vero Cells (PMID 32020029)
